MNXR172041: 4-hydroxyproline epimerase

Reaction: cis-3-Hydroxy-D-proline (MNXM1099600) = trans-3-hydroxy-L-proline (MNXM1371801)
Not balanced or not checked.
Compounds:
- cis-3-Hydroxy-D-proline (MNXM1099600; sabiorkM:29876)
- trans-3-hydroxy-L-proline (MNXM1371801; chebi:57938), C5H9NO3, charge 0, SMILES O=C([O-])[C@H]1[NH2+]CC[C@@H]1O
EC numbers: 5.1.1.8 (4-hydroxyproline epimerase)

The same reaction in each source database:
- SABIO-RK 14136: trans-L-3-Hydroxyproline = cis-3-Hydroxy-D-proline
